Tetrachlorodibenzodioxin
Gerbillinae, Comparative Toxicogenomics Database, MeSH D013749

Interactions in context:
- Tetrachlorodibenzodioxin binds to and results in increased activity of AHR protein (PMID 2982617)
